Proposed schema of AZ, SFN, and AZ+SFN targeting the pro-survival pathways in BC
Next-generation multimodality of nutrigenomic cancer therapy: sulforaphane in combination with acetazolamide actively target bronchial carcinoid cancer in disabling the PI3K/Akt/mTOR survival pathway and inducing apoptosis. Reza Bayat Mokhtari, et al. Oncotarget. 2021 Jul 20;12(15):1470-1489. PMC8310668, F9

Cells. (A) BC cells are in an acidic environment under normal conditions, supporting: (1) growth factor stimulation; and (2) activation of the glycolytic pathway and migratory/invasive potential. (B) AZ+SFN treatment works to: (1) modulate the antioxidant response; (2) decrease 5-HT secretion; and (3) decrease hypoxia, making the cell intracellularly more acidic and the extracellular environment more alkaline. The pan-inhibition of these pathways and critical components can ultimately reduce or abrogate BC cells’ tumorigenic potential. The question marks in B require further evidence and study. The images were created with https://biorender.com. Abbreviations: AZ: acetazolamide; SFN: sulforaphane; BC: bronchial carcinoma.

Candidate Homo sapiens genes, from OCR of the figure and alias matching: KEAP1, PC, SFN
